Candidate Homo sapiens genes, from OCR of the figure and alias matching: SIRT1, STAT3, B3GALT5

Caption: Signaling cascades of RA-mediated repression of B3GALT5-LTR promoter activity that reduce SSEA3 synthesis in human ES cells. RA induces two pathways that repress B3GALT5-LTR promoter activity, and thereby downregulates SSEA3 synthesis. One pathway involves RA-mediated SIRT1 repression and results in STAT3 signal enhancement, which causes the activated STAT3 to bind and repress the activity of the B3GALT5-LTR promoter, thereby reducing SSEA3 synthesis. The second pathway is RA-mediated enhancement of lamin A level, which changes the NFYAs/NFYAl ratio, thereby repressing B3GALT5-LTR promoter activity and reducing SSEA3 synthesis. Several changes in splicing factor levels (see Discussion) involve a lamin A-dependent or -independent pathway. The drugs used in this study are also shown in this schematic.
Paper: SSEA3 and Sialyl Lewis a Glycan Expression Is Controlled by B3GALT5 LTR through Lamin A-NFYA and SIRT1-STAT3 Signaling in Human ES Cells. Bi-He Cai, et al. Cells. 2020 Jan;9(1):177. PMC7017369, F7
Pathway figure: Signaling cascades of RA-mediated repression of B3GALT5-LTR promoter activity that reduce SSEA3 synthesis in human ES cells
